IMP biosynthesis via de novo pathway in Escherichia coli O7:K1 (strain IAI39 / ExPEC)

Class: Purine metabolism

Sub-pathway: 5-amino-1-(5-phospho-D-ribosyl)imidazole from N(2)-formyl-N(1)-(5-phospho-D-ribosyl)glycinamide
Step 2 of 2: Phosphoribosylformylglycinamidine cyclo-ligase, gene purM (ECIAI39_2640), UniProt B7NQN8, EC 6.3.3.1
  2-formamido-N(1)-(5-O-phospho-beta-D-ribosyl)acetamidine + ATP = 5-amino-1-(5-phospho-beta-D-ribosyl)imidazole + ADP + phosphate + H(+) [RHEA:23032]
  Location: Cytoplasm
  Evidence for the pathway: by sequence model

Sub-pathway: 5-amino-1-(5-phospho-D-ribosyl)imidazole-4-carboxamide from 5-amino-1-(5-phospho-D-ribosyl)imidazole-4-carboxylate
Step 1 of 2: Phosphoribosylaminoimidazole-succinocarboxamide synthase, gene purC (ECIAI39_2615), UniProt B7NQL4, EC 6.3.2.6
  5-amino-1-(5-phospho-D-ribosyl)imidazole-4-carboxylate + L-aspartate + ATP = (2S)-2-[5-amino-1-(5-phospho-beta-D-ribosyl)imidazole-4-carboxamido]succinate + ADP + phosphate + 2 H(+) [RHEA:22628]
  Evidence for the pathway: by sequence model

Sub-pathway: 5-formamido-1-(5-phospho-D-ribosyl)imidazole-4-carboxamide from 5-amino-1-(5-phospho-D-ribosyl)imidazole-4-carboxamide (10-formyl THF route)
Step 1 of 1: Bifunctional purine biosynthesis protein PurH, gene purH (ECIAI39_4396), UniProt B7NRT9, EC 2.1.2.3, 3.5.4.10
  (6R)-10-formyltetrahydrofolate + 5-amino-1-(5-phospho-beta-D-ribosyl)imidazole-4-carboxamide = 5-formamido-1-(5-phospho-D-ribosyl)imidazole-4-carboxamide + (6S)-5,6,7,8-tetrahydrofolate [RHEA:22192]
  IMP + H2O = 5-formamido-1-(5-phospho-D-ribosyl)imidazole-4-carboxamide [RHEA:18445]
  Evidence for the pathway: by sequence model

Sub-pathway: IMP from 5-formamido-1-(5-phospho-D-ribosyl)imidazole-4-carboxamide
Step 1 of 1: Bifunctional purine biosynthesis protein PurH, gene purH (ECIAI39_4396), UniProt B7NRT9, EC 2.1.2.3, 3.5.4.10
  (6R)-10-formyltetrahydrofolate + 5-amino-1-(5-phospho-beta-D-ribosyl)imidazole-4-carboxamide = 5-formamido-1-(5-phospho-D-ribosyl)imidazole-4-carboxamide + (6S)-5,6,7,8-tetrahydrofolate [RHEA:22192]
  IMP + H2O = 5-formamido-1-(5-phospho-D-ribosyl)imidazole-4-carboxamide [RHEA:18445]
  Evidence for the pathway: by sequence model
